Lipc (Hepatic triacylglycerol lipase, P07867), Rattus norvegicus
============================================================

Lipid metabolism enzyme curated in SwissLipids (SLP:000000571). Curated reactions: 5.

1. 1,2-di-(9Z-octadecenoyl)-sn-glycerol + H2O => 2-(9Z)-octadecenoylglycerol + (9Z)-octadecenoate + H+ (RHEA:38512)
2. H2O + 1,2,3-tri-(9Z-octadecenoyl)-sn-glycerol => (9Z)-octadecenoate + 2,3-di-(9Z-octadecenoyl)-sn-glycerol + H+ (RHEA:38392)
3. H2O + 1-(9Z-octadecenoyl)-sn-glycero-3-phospho-L-serine => H+ + sn-glycero-3-phosphoserine + (9Z)-octadecenoate (RHEA:40500)
4. 1-hexadecanoyl-sn-glycero-3-phosphocholine + H2O => sn-glycerol 3-phosphate + hexadecanoate + H+ (RHEA:40436)
5. 1,3-di-(9Z-octadecenoyl)-sn-glycerol + H2O => (9Z)-octadecenoate + 3-(9Z-octadecenoyl)-sn-glycerol + H+ (RHEA:38652)